Transcription factor: MYT1L (myelin transcription factor 1 like)
Species: Homo sapiens
Database: OmniPath curated transcription factor targets

Targets, with the resources that list them (2):
- HES1 (hes family bHLH transcription factor 1): CollecTRI, SIGNOR; PMID 28379941
- YAP1 (Yes1 associated transcriptional regulator): CollecTRI, SIGNOR; PMID 30312684
